Rabeprazole sodium
KEGG compound C07865

Properties:
Formula: C18H20N3O3S. Na
Exact mass: 381.1123
Mol weight: 381.43

Comment:
Same as: D00724

Cross-references:
CAS: 117976-90-6
PubChem: 10067
NIKKAJI: J561.822C
